Target: TRRAP
Organism: Homo sapiens
Identifier: Q9Y4A5
Protein name: Transformation/transcription domain-associated protein

Regulation collected from pathway and interaction resources:
CTNNB1 (Catenin beta-1) activates TRRAP [SIGNOR, Wang; PMID 16510874]
HMGN1 (Non-histone chromosomal protein HMG-14) activates TRRAP [SPIKE; PMID 16096646]
RPL11 (Large ribosomal subunit protein uL5) inhibits TRRAP [SPIKE; PMID 20194507]
AR (Androgen receptor) regulates transcription of TRRAP [HTRIdb; PMID 20610535]
FOXP3 (Forkhead box protein P3) regulates transcription of TRRAP [HTRIdb; PMID 20554955]
Binding partners, no direction known: BRCA1 [HPRD, Lit-BM-17, SPIKE; PMID 16260778, 17145710]; DMAP1 [HINT, InnateDB; PMID 26496610, 33961781, 14966270]; ING3 [HINT, InnateDB; PMID 14966270, 26496610, 35271311]; KAT5 [HINT, InnateDB, SPIKE, Wang; PMID 10966108, 33961781, 35271311, 14966270, 17145710]; TAF10 [HINT, SPIKE; PMID 15115762, 34811519, 36414614, 17145710]; TELO2 [SPIKE; PMID 18160036]; TTI1 [HINT, SPIKE; PMID 20371770, 26496610, 20427287]

Intercellular roles and location: intracellular, receptor, transmembrane